beta-glucan degradation locus of Alteromonas macleodii (PUL0403)
============================================================

Experimentally studied polysaccharide utilization locus (dbCAN-PUL).
Substrate: beta-glucan
Direction: degradation
Organism: Alteromonas macleodii
Genome: CABDWQ010000001.1, 4637792-4645257
Loci: ALT831_04037-ALT831_04040
Evidence: RNA-Seq
PMID: 30116038
CAZyme families: GH1
Paper: Biphasic cellular adaptations and ecological implications of Alteromonas macleodii degrading a mixture of algal polysaccharides. 30116038, ISME J. 2019 Jan;13(1):92-103. doi: 10.1038/s41396-018-0252-4. Epub 2018 Aug 16.

Algal polysaccharides are an important bacterial nutrient source and central component of marine food webs. However, cellular and ecological aspects concerning the bacterial degradation of polysaccharide mixtures, as presumably abundant in natural habitats, are poorly understood. Here, we contextualize marine polysaccharide mixtures and their bacterial utilization in several ways using the model bacterium Alteromonas macleodii 83-1, which can degrade multiple algal polysaccharides and contributes to polysaccharide degradation in the oceans. Transcriptomic, proteomic and exometabolomic profiling revealed cellular adaptations of A. macleodii 83-1 when degrading a mix of laminarin, alginate and pectin. Strain 83-1 exhibited substrate prioritization driven by catabolite repression, with initial laminarin utilization followed by simultaneous alginate/pectin utilization. This biphasic phenotype coincided with pronounced shifts in gene expression, protein abundance and metabolite secretion, mainly involving CAZymes/polysaccharide utilization loci but also other functional traits. Distinct temporal changes in exometabolome composition, including the alginate/pectin-specific secretion of pyrroloquinoline quinone, suggest that substrate-dependent adaptations influence chemical interactions within the community. The ecological relevance of cellular adaptations was underlined by molecular evidence that common marine macroalgae, in particular Saccharina and Fucus, release mixtures of alginate and pectin-like rhamnogalacturonan. Moreover, CAZyme microdiversity and the genomic predisposition towards polysaccharide mixtures among Alteromonas spp. suggest polysaccharide-related traits as an ecophysiological factor, potentially relating to distinct 'carbohydrate utilization types' with different ecological strategies. Considering the substantial primary productivity of algae on global scales, these insights contribute to the understanding of bacteria-algae interactions and the remineralization of chemically diverse polysaccharide pools, a key step in marine carbon cycling.

Genes in order:

ALT831_04037, 1-3012 (-): transporter, TC 1.B.14.12.1
ALT831_04038, 3457-4794 (+): CAZyme, GH1
ALT831_04039, 4812-6419 (+): transporter, TC 2.A.2.3.5
ALT831_04040, 6465-7466 (+): transcription factor, LacI,DBD-SUPERFAMILY + 0036955